Equation: D-xylonate = 2-dehydro-3-deoxy-D-arabinonate + H2O
Left side:
- D-xylonate: CHEBI:17746; formula C5H9O6, charge -1; SMILES O=C([O-])[C@H](O)[C@@H](O)[C@H](O)CO
Right side:
- 2-dehydro-3-deoxy-D-arabinonate: CHEBI:16699; formula C5H7O5, charge -1; SMILES O=C([O-])C(=O)C[C@H](O)CO
- H2O [water]: CHEBI:15377; formula H2O, charge 0; SMILES O
Reaction SMILES (left to right): O=C([O-])[C@H](O)[C@@H](O)[C@H](O)CO>>O=C([O-])C(=O)C[C@H](O)CO.[H]O[H]
Status: approved, chemically balanced.

Enzymes curated in Swiss-Prot (4 proteins, 3 organisms):
- Caulobacter vibrioides (strain ATCC 19089 / CIP 103742 / CB 15) (Caulobacter crescentus): xylD (Q9A9Z2; experimental; PMID:27102126)
- Escherichia coli (strain K12): yjhG (P39358; experimental; PMID:26083940, PMID:23233208); yagF (P77596; curator inference; PMID:23233208)
- Haloferax volcanii (strain ATCC 29605 / DSM 3757 / JCM 8879 / NBRC 14742 / NCIMB 2012 / VKM B-1768 / DS2) (Halobacterium volcanii): xacD (D4GP40; experimental; PMID:19584053)

Literature: PMID:422572, PMID:7154961, PMID:19584053

Enzyme classification: EC 4.2.1.82, xylonate dehydratase
Gene Ontology function: GO:0050401 xylonate dehydratase activity
Cross-references: MetaCyc XYLONATE-DEHYDRATASE-RXN; KEGG R02429; EcoCyc XYLONATE-DEHYDRATASE-RXN
Rhea entry RHEA:19157.
